NADPH regeneration 2 (Mouse
GO-CAM causal activity model. Organism: Mus musculus.

Steps, upstream to downstream:
1. antiporter activity
   occurs in: peroxisomal membrane
   part of: NADPH regeneration
   primary input: 2-oxoglutarate(2-); D-threo-isocitrate(3-)
   provides input for step 2 (Idh1 isocitrate dehydrogenase (NADP+) activity)

2. isocitrate dehydrogenase (NADP+) activity, enabled by Idh1 [PMID 18275837]
   NADP(+) => hydron + NADPH + carbon dioxide
   occurs in: peroxisomal matrix [PMID 18275837]
   part of: NADPH regeneration [PMID 21527585]
   primary input: D-threo-isocitrate(3-)
   primary output: 2-oxoglutarate(2-)

3. aconitate hydratase activity, enabled by Aco1 [PMID 15604406]
   occurs in: cytosol [PMID 15604406]
   part of: NADPH regeneration [PMID 25550467]
   primary output: D-threo-isocitrate(3-)

Gene products: Aco1, Idh1